integrin
Organism: Homo sapiens
Source: Integrins, functional category of intercellular communication
Parent category: receptor

Members (25):
1. ITGA1, ITGA10, ITGA11, ITGA2, ITGA2B, ITGA3, ITGA5, ITGA6, ITGA7, ITGA8, ITGA9, ITGAD, ITGAE, ITGAL, ITGAM, ITGAV, ITGAX, ITGB1, ITGB2, ITGB3, ITGB4, ITGB5, ITGB6, ITGB7, ITGB8